succinyl-CoA:(S)-malate CoA-transferase
KEGG reaction R00406

## Equation
Succinyl-CoA + (S)-Malate <=> Succinate + L-Malyl-CoA

## Compounds
  Succinate (C00042, C4H6O4)
  Succinyl-CoA (C00091, C25H40N7O19P3S)
  (S)-Malate (C00149, C4H6O5)
  L-Malyl-CoA (C04348, C25H40N7O20P3S)

## Substrate-product pairs
  Succinate / Succinyl-CoA (RC00014)
  (S)-Malate / L-Malyl-CoA (RC00014)

## Pathways
  Other carbon fixation pathways (map00720)
  Metabolic pathways (map01100)
  Biosynthesis of secondary metabolites (map01110)
  Microbial metabolism in diverse environments (map01120)
  Carbon metabolism (map01200)

## Modules
  3-Hydroxypropionate bi-cycle (M00376)

## Enzymes
  succinyl-CoA---L-malate CoA-transferase (EC 2.8.3.22)

## Orthologs
  succinyl-CoA:(S)-malate CoA-transferase subunit A (smtA1, K14471)
  succinyl-CoA:(S)-malate CoA-transferase subunit B (smtB, K14472)

## Cross-references
  RHEA: 38258

## References
  Friedmann S et al. Properties of succinyl-coenzyme A:L-malate coenzyme A transferase and its role in the autotrophic 3-hydroxypropionate cycle of Chloroflexus aurantiacus. J Bacteriol 188:2646-55 (2006) PMID:16547052
